# tumor protein p63
KEGG ortholog K10149
Symbol: TP63

[Pathways]
- Apoptosis - fly (map04214)
- Hippo signaling pathway - fly (map04391)
- MicroRNAs in cancer (map05206)

[Diseases]
- Split-hand/foot malformation (H00471)
- Cleft lip and/or cleft palate (H00516)
- Premature ovarian failure (H00627)
- Ectrodactyly-ectodermal dysplasia-cleft lip/palate syndrome (H00638)
- Limb-mammary syndrome (H00640)
- ADULT syndrome (H00641)
- Ankyloblepharon-ectodermal defects-cleft lip/palate (AEC) syndrome and Rapp-Hodgkin syndrome (H00752)

[Functional classification]
- KEGG Orthology (KO) > Brite Hierarchies > Protein families: genetic information processing > Transcription factors
- Transcription factors > Eukaryotic type > beta-Scaffold factors with minor groove contacts > p53

[Genes in model organisms]
- Homo sapiens (human): TP63
- Mus musculus (house mouse): Trp63
- Drosophila melanogaster (fruit fly): p53
- Rattus norvegicus (rat): Tp63
- Danio rerio (zebrafish): tp63

[References]
- Nedelcu AM and Tan C. Early diversification and complex evolutionary history of the p53 tumor suppressor gene family. Dev Genes Evol 217:801-6 (2007) doi:10.1007/s00427-007-0185-9
- Yang A et al. p63, a p53 homolog at 3q27-29, encodes multiple products with transactivating, death-inducing, and dominant-negative activities. Mol Cell 2:305-16 (1998) PMID:9774969
